Possible Homo sapiens genes, matched automatically to the figure's text: ERAS, STAT3, LIF, CNTF, OSM, LIFR, SOCS3, MTOR, TF

Caption: IL-6 family cytokine signaling pathway. Created in BioRender. Ji, T. (2025) https://BioRender.com/r61v345
Paper: Advances in Interleukin-6 Family Cytokines and the Role in Respiratory Diseases. Tuo Ji, et al. J Inflamm Res. 2025;18(NA). PMC11889408, F1
Pathway figure: IL-6 family cytokine signaling pathway
